GGT1 (Homo sapiens): relations recorded in Recon X
Pathway Commons derived these pairs by rule from the database's reactions. Any PMIDs belong to those reactions, and may not test the pair.

GGT1 catalyses a step that follows the step catalysed by ACOT8 [PMID 4452359, 6137188, 7567999, 7834997, 8962082, 11750882]; ADH1A [PMID 4436331, 8460164, 15469854]; ADH1B [PMID 4436331, 8460164, 15469854]; ADH1C [PMID 4436331, 8460164, 15469854]; ADH4 [PMID 4436331, 8460164, 15469854]; ADH5 [PMID 4436331, 8460164, 15469854]; ADH6 [PMID 4436331, 8460164, 15469854]; ADH7 [PMID 4436331, 8460164, 15469854]; ALDH4A1 [PMID 1286669, 2211729, 15849464]; ATG9B [PMID 15652174, 16752921, 17095758]; CAD [PMID 6469715, 10347152, 15469854]; CNDP1 [PMID 4919261, 6993048, 12473676, 15469854, 20178671]; CNDP2 [PMID 4919261, 6993048, 12473676, 15469854, 20178671]; ECHS1 [PMID 7567999]; ENTPD1 [PMID 31912, 237878, 4380255, 8981046, 9621574, 10781871 and 2 more]; ENTPD2 [PMID 31912, 237878, 4380255, 8981046, 9621574, 10781871 and 2 more]; ENTPD3 [PMID 31912, 237878, 4380255, 8981046, 9621574, 10781871 and 2 more]; ENTPD8 [PMID 31912, 237878, 4380255, 8981046, 9621574, 10781871 and 2 more]; ESD [PMID 4436331, 8460164, 15469854]; GGCT [PMID 2570694, 15469854]; GPT [PMID 11863375, 15469854]; GPT2 [PMID 11863375, 15469854]; GPX2 [PMID 15469854, 15802613, 17015272, 17015273]; GPX4 [PMID 15469854, 15802613, 17015272, 17015273]; GSR [PMID 10708558, 15469854].
GGT1 catalyses a step that follows the step catalysed by GSS [PMID 15469854]; HACD1 [PMID 8602861, 8661012, 10395894, 10721716, 15469854, 15489334]; HACD2 [PMID 8602861, 8661012, 10395894, 10721716, 15469854, 15489334]; HADH [PMID 4452359, 6137188, 7567999, 7834997, 8962082, 11750882]; HAGH [PMID 8550579, 15117945, 15469854]; HSD17B10 [PMID 4452359, 6137188, 7567999, 7834997, 8962082, 11750882]; HSD17B4 [PMID 4452359, 6137188, 7567999, 7834997, 8962082, 11750882]; KYNU [PMID 9180257, 15469854]; MECR [PMID 9639574, 15469854, 15845418, 16600197]; NME1 [PMID 1296212, 1968061, 3003500, 3511062, 4762917, 4797019 and 4 more]; NME1-NME2 [PMID 1296212, 1968061, 3003500, 3511062, 4762917, 4797019 and 4 more]; NME2 [PMID 1296212, 1968061, 3003500, 3511062, 4762917, 4797019 and 4 more]; NME3 [PMID 1296212, 1968061, 3003500, 3511062, 4762917, 4797019 and 4 more]; NME4 [PMID 1296212, 1968061, 3003500, 3511062, 4762917, 4797019 and 4 more]; NME5 [PMID 1296212, 1968061, 3003500, 3511062, 4762917, 4797019 and 4 more]; NME6 [PMID 1296212, 1968061, 3003500, 3511062, 4762917, 4797019 and 4 more]; NME7 [PMID 1296212, 1968061, 3003500, 3511062, 4762917, 4797019 and 4 more]; NOS3 [PMID 15652174, 16752921, 17095758]; PECR [PMID 9639574, 15469854, 15845418, 16600197]; PKLR [PMID 1296212, 1968061, 3003500, 3511062, 4762917, 4797019 and 4 more]; PKM [PMID 1296212, 1968061, 3003500, 3511062, 4762917, 4797019 and 4 more]; PLPBP [PMID 15469854]; SLC1A4 [PMID 14502423, 14530974, 15469854]; SLC1A5 [PMID 14530974, 15469854]; SLC36A1 [PMID 11390972, 11959859, 15469854].
GGT1 catalyses a step that follows the step catalysed by SLC38A1 [PMID 1348489, 7534987, 8954799, 10747860, 10891391, 10930503 and 8 more]; SLC38A2 [PMID 1348489, 7534987, 8954799, 10747860, 10891391, 10930503 and 8 more]; SLC38A3 [PMID 10823827, 12845534, 15469854]; SLC38A4 [PMID 1348489, 7534987, 8954799, 10747860, 10891391, 10930503 and 8 more]; SLC38A5 [PMID 10823827, 12845534, 15469854]; SLC3A2 [PMID 10734121, 10863037, 11546643, 14770310, 15469854, 18195088]; SLC6A14 [PMID 1348489, 7534987, 8954799, 10747860, 10891391, 10930503 and 9 more]; SLC7A1 [PMID 1348489, 7534987, 8954799, 10747860, 10891391, 10930503 and 8 more]; SLC7A10 [PMID 10734121, 10863037, 14770310, 15469854]; SLC7A2 [PMID 1348489, 7534987, 8954799, 10747860, 10891391, 10930503 and 8 more]; SLC7A3 [PMID 1348489, 7534987, 8954799, 10747860, 10891391, 10930503 and 8 more]; SLC7A5 [PMID 14770309, 14770310, 15469854]; SLC7A6 [PMID 11546643, 14770309, 14770310, 15469854, 18195088]; SLC7A7 [PMID 11546643, 15469854, 18195088]; SLC7A9 [PMID 11076394, 11076396, 14579113, 15469854]; TUBA8 [PMID 4452359, 6137188, 7567999, 7834997, 8962082, 11750882].
GGT1 catalyses a step that precedes the step catalysed by ACOT8 [PMID 4452359, 6137188, 7567999, 7834997, 8962082, 11750882]; ALDH4A1 [PMID 1286669, 2211729, 15849464]; ANPEP [PMID 6126478, 15469854]; ATG9B [PMID 15652174, 16752921, 17095758]; ECHS1 [PMID 7567999]; GGCT [PMID 2570694, 15469854]; GOT2 [PMID 1286669, 2211729, 12660328, 15849464]; HADH [PMID 4452359, 6137188, 7567999, 7834997, 8962082, 11750882]; HSD17B10 [PMID 4452359, 6137188, 7567999, 7834997, 8962082, 11750882]; HSD17B4 [PMID 4452359, 6137188, 7567999, 7834997, 8962082, 11750882]; LAP3 [PMID 6126478, 15469854]; NOS3 [PMID 15652174, 16752921, 17095758]; SLC15A2 [PMID 12905028, 15469854]; TUBA8 [PMID 4452359, 6137188, 7567999, 7834997, 8962082, 11750882].
GGT1 controls consumption of (3R,5S)-1-pyrroline-3-hydroxy-5-carboxylic acid [PMID 1286669, 2211729]; 3-oxopalmitoyl-[acyl-carrier protein] [PMID 4452359, 6137188, 7567999, 7834997, 8962082, 11750882]; CDP(3-) [PMID 15652174, 16752921, 17095758]; L-alanine [PMID 15469854]; cytidine 5'-monophosphate(2-) [PMID 15652174, 16752921, 17095758]; erythro-4-hydroxy-L-glutamate(1-) [PMID 1286669, 2211729]; glutathionate(1-) [PMID 15469854].
GGT1 controls production of (3R,5S)-1-pyrroline-3-hydroxy-5-carboxylic acid [PMID 1286669, 2211729]; 3-oxopalmitoyl-[acyl-carrier protein] [PMID 4452359, 6137188, 7567999, 7834997, 8962082, 11750882]; CDP(3-) [PMID 15652174, 16752921, 17095758]; L-cysteinylglycine [PMID 15469854]; cytidine 5'-monophosphate(2-) [PMID 15652174, 16752921, 17095758]; erythro-4-hydroxy-L-glutamate(1-) [PMID 1286669, 2211729]; gamma-Glu-Ala [PMID 15469854].